Glycerophospholipid metabolism in Acinetobacter baylyi (strain ATCC 33305 / BD413 / ADP1)

Class: Membrane lipid metabolism

Member: Glycerol-3-phosphate dehydrogenase [NAD(P)+], gene gpsA (ACIAD1317), UniProt Q3V7H1, EC 1.1.1.94
  dihydroxyacetone phosphate + NADH + H(+) => sn-glycerol 3-phosphate + NAD(+) [RHEA:11092]
  dihydroxyacetone phosphate + NADPH + H(+) => sn-glycerol 3-phosphate + NADP(+) [RHEA:11096]
  Location: Cytoplasm
  Evidence for the pathway: by sequence model
